MNXR161636: Phospholipid: diacylglycerol acyltransferase (14:0/20:5(5Z,8Z,11Z,14Z,17Z)/20:5(5Z,8Z,11Z,14Z,17Z))

Reaction: 1,2-Diacyl-sn-glycerol(14:0/20:5(5Z,8Z,11Z,14Z,17Z)) + Phosphatidylethanolamine(16:0/20:5(5Z,8Z,11Z,14Z,17Z)) = Triacylglycerol (14:0/20:5(5Z,8Z,11Z,14Z,17Z)/20:5(5Z,8Z,11Z,14Z,17Z)) + 1-hexadecanoyl-sn-glycero-3-phosphoethanolamine
Not balanced or not checked.
Compounds:
- 1,2-Diacyl-sn-glycerol(14:0/20:5(5Z,8Z,11Z,14Z,17Z)) (MNXM1091508; biggM:12dgr140205n3)
- Phosphatidylethanolamine(16:0/20:5(5Z,8Z,11Z,14Z,17Z)) (MNXM1093853; biggM:pe160205n3)
- Triacylglycerol (14:0/20:5(5Z,8Z,11Z,14Z,17Z)/20:5(5Z,8Z,11Z,14Z,17Z)) (MNXM1094169; biggM:tag140205n3205n3)
- 1-hexadecanoyl-sn-glycero-3-phosphoethanolamine (MNXM32511; chebi:73004), C21H44NO7P, charge 0, SMILES CCCCCCCCCCCCCCCC(=O)OC[C@@H](O)COP(=O)([O-])OCC[NH3+]

The same reaction in each source database:
- BiGG PLDAGAT_MYRS_EPA_EPA_PE_10_c (Phospholipid: diacylglycerol acyltransferase (14:0/20:5(5Z,8Z,11Z,14Z,17Z)/20:5(5Z,8Z,11Z,14Z,17Z))): 1-Acyl-sn-glycero-3-phosphoethanolamine (n-C16:0) + Triacylglycerol (14:0/20:5(5Z,8Z,11Z,14Z,17Z)/20:5(5Z,8Z,11Z,14Z,17Z)) = 1,2-Diacyl-sn-glycerol(14:0/20:5(5Z,8Z,11Z,14Z,17Z)) + Phosphatidylethanolamine(16:0/20:5(5Z,8Z,11Z,14Z,17Z))
